Curated chemical-gene interactions, Comparative Toxicogenomics Database
Organism: Oryzias latipes

The compound results in decreased expression of mRNA:
- CYP19B, HSD17B1, OL-VIT1, PAX6, VEGFC, VIT-6 (PMID 19031914)

The compound results in increased expression of mRNA:
- CYP1A, HSD17B1 (PMID 19031914)

Compound: triphenyltin (MeSH C030665)
